MNXR206174: reaction in the MetaNetX namespace

Reaction: PMF [side 1] + chloride [side 1] + H2O [side 2] = PMF [side 2] + chloride [side 2] + H2O [side 1]
Mass and charge balanced. Transport between compartments.

The same reaction in each source database:
- VMH OHCLtm: hydroxide ion [cytosol] + Chloride [mitochondrion] => Chloride [cytosol] + hydroxide ion [mitochondrion]
